Pathway figure: Mechanisms by which lactate modulates the innate immune responses
Paper: Epigenetic Modulation by Lactylation in Sepsis: Linking Metabolism to Immune Dysfunction. Yinghong Chen, et al. J Inflamm Res. 2025;18(NA). PMC12151073, F2
Automatic matches of the figure's words to Homo sapiens gene names (unchecked): MYD88, TRAF6, TLR4, MT-CO2

Caption: Potential mechanisms by which lactate modulates the innate immune responses. (A) Immature dendritic cells differentiate into a tolerogenic phenotype in high lactate environments, activating inhibitory signaling pathways such as TGF-β/Smad3 through the secretion of IL-10 and TGF-β. This process drives the differentiation of naive T cells into regulatory T cells. (B) LPS activates the MyD88-dependent signaling pathway by binding to TLR4 on the surface of dendritic cells and macrophages, triggering the TAK1 phosphorylation cascade that ultimately induces the nuclear translocation of NF-κB (p50/p65) mediated by the IKK complex. This translocation drives the secretion of pro-inflammatory cytokines, including TNF-α and IL-6. (C) Lactate binds to the GPR81 receptor on the surface of macrophages, activating downstream signaling pathways that inhibit the expression of M1-type pro-inflammatory genes while inducing the transcription of M2-type repair genes. (D) Lactate induces histone lysine lactylation and acetylation modifications, reshaping chromatin openness and promoting the transcriptional activation of M2-type repair genes. (E) A high-lactate environment induces the differentiation of bone marrow stem cells into MDSCs, significantly promoting their proliferation and activation. Activated MDSCs inhibit the immune functions of T cells and NK cells while inducing the expansion of regulatory T cells, thereby enhancing immune suppression. (by figdraw.com)
